ATP-citrate synthase (gene ACLY, UniProt Q32PF2, BMDBP00175)

Organism: Bos taurus
Type: enzyme
EC: 2.3.3.8
General function: Energy production and conversion
Specific function: ATP-citrate synthase is the primary enzyme responsible for the synthesis of cytosolic acetyl-CoA in many tissues. Has a central role in de novo lipid synthesis. In nervous tissue it may be involved in the biosynthesis of acetylcholine (By similarity).

Pathways
LPS and Citrate Signaling and Inflammation (SMP0120946); Transfer of Acetyl Groups into Mitochondria (SMP0087254)

Associated metabolites
Citric acid; Oxalacetic acid; Magnesium; Acetyl-CoA; ADP; Phosphate